Gpc4 (MGI:MGI:104902)
GO-CAM causal activity model. Organism: Mus musculus.

Other statements:
- Gpc4 (located in external side of plasma membrane) [sequence orthology: PMID 10585884]